Text mining of the figure suggests these Homo sapiens genes: INS, F2, GAL, DOCK1, CDC42, APC, RHO, ABI2, PXN, VCL

Caption: The egulation of actin cytoskeleton pathway and the differentially expressed genes on the bare and the TiN-coated NiTi alloys []
Paper: A high-throughput study on endothelial cell adhesion and growth mediated by adsorbed serum protein via signaling pathway PCR array. Xiaoying Lü, et al. Regen Biomater. 2018 Feb;5(1):25-34. PMC5798144, F6
Pathway figure: Egulation of actin cytoskeleton pathway and the differentially expressed genes on the bare and the TiN-coated NiTi alloys
